EC 5.1.2.6: isocitrate epimerase (BRENDA)
Reaction: (1R,2S)-1-Hydroxypropane-1,2,3-tricarboxylate = (1S,2S)-1-hydroxypropane-1,2,3-tricarboxylate
Class: Isomerases > Racemases and epimerases > Acting on hydroxy acids and derivatives
Synonyms: Epimerase, isocitrate

Hoshiko, S.; Kunimoto, Y.; Arima, K.; Beppu, T. Mechanism of L-alloisocitric acid fermentation: isocitrate epimerase activity in the cell-free extract of Penicillium purpurogenum (1982), Agric. Biol. Chem., 46, 143-151.
Organisms: Talaromyces purpureogenus
Substrates and products: (1R,2S)-1-Hydroxypropane-1,2,3-tricarboxylate i.e. threo-D-isocitrate; products: (1S, 2S)-1-Hydroxypropane-1,2,3-tricarboxylate i.e. erythro-L-isocitrate
Activators (+): pyridoxal 5'-phosphate slight stimulation
Localisation: mitochondrion
Stability: 30% v/v glycerol plus 1 mM DTT stabilize against heat inactivation, slight protection by leupeptin, pepstatin, and PMSF
Purification: partial
Temperature Stability [°C]: 20 room temperature, half life: 12 h, with 30% glycerol, and 1 mM DTT, half-life: less than 3 h, without stabilizers
pH Optimum: 4.7 5.6 synthesis of erythro-isocitrate
pH Range: 3 8 3: about 35% of maximal activity, 8: about 30% of maximal activity, synthesis of erythro-isocitrate